Immanuel2024 - Bacillus subtilis Levan Biosynthesis (BioModels MODEL2504110001): Cell wall
Organism: Bacillus subtilis
27 reactions and 40 genes.

1. D alanine D alanine ligase reversible (ALAALA)
   2 D_Alanine + ATP <=> ADP + D Alanyl D alanine + H + Phosphate  (cytoplasm or Unknown)
   Genes: BG11932

2. UDP N acetylmuramoyl L alanyl D glutamyl meso 2 6 diaminopimeloyl D alanyl D alanine synthetase (UGMDDS), EC 6.3.2.10
   D Alanyl D alanine + ATP + UDP N acetylmuramoyl L alanyl D gamma glutamyl meso 2 6 diaminopimelate => ADP + H + Phosphate + UDP N acetylmuramoyl L alanyl D glutamyl meso 2 6 diaminopimeloyl D alanyl D alanine  (cytoplasm or Unknown)
   Genes: BG12084

3. phospho N acetylmuramoyl pentapeptide transferase meso 2 6 diaminopimelate (PAPPT3), EC 2.7.8.13
   Undecaprenyl_phosphate + UDP N acetylmuramoyl L alanyl D glutamyl meso 2 6 diaminopimeloyl D alanyl D alanine => Undecaprenyl diphospho N acetylmuramoyl L alanyl D glutamyl meso 2 6 diaminopimeloyl D alanyl D alanine + UMP  (cytoplasm or Unknown)
   Genes: BG10224

4. UDP N acetylglucosamine N acetylmuramyl pentapeptide pyrophosphoryl undecaprenol N acetylglucosamine transferase (UAGPT3), EC 2.4.1.227
   UDP N acetyl D glucosamine + Undecaprenyl diphospho N acetylmuramoyl L alanyl D glutamyl meso 2 6 diaminopimeloyl D alanyl D alanine => H + Undecaprenyl diphospho N acetylmuramoyl N acetylglucosamine L alanyl D glutamyl meso 2 6 diaminopimeloyl D alanyl D alanine + UDP  (cytoplasm or Unknown)
   Genes: BG10227

5. Peptidoglycan subunit synthesis (PPTGS_BS)
   Undecaprenyl diphospho N acetylmuramoyl N acetylglucosamine L alanyl D glutamyl meso 2 6 diaminopimeloyl D alanyl D alanine => H + Peptidoglycan subunit of Bacillus subtilis + Undecaprenyl_diphosphate  (cytoplasm or Unknown)

6. undecaprenyl diphosphatase (UDCPDP)
   H2O + Undecaprenyl_diphosphate => H + Phosphate + Undecaprenyl_phosphate  (cytoplasm or Unknown)
   Genes: BG13951

7. teichuronic acid n45 unlinked GalNAc GlcA repeated (TEICH45)
   45 UDP N acetyl D galactosamine + 45 UDP D glucuronate <=> 45 H + teichuronic acid GlcA GalNac 45 repeating unit + 45 UDP + 45 UMP  (cytoplasm or Unknown)
   Genes: BG12688 and BG12689 and BG12690 and BG12692 and BG12694 and BG12695

8. N acetylmuramoyl L alanine amidase (AMAA), EC 3.5.1.28
   N Acetyl D muramoyl L alanine + H2O => N Acetyl D muramoate + L_Alanine  (cytoplasm or Unknown)
   Genes: BG10505 and BG10825 and BG11514 and BG11633 and BG10407

9. UDP N acetylmuramoyl L alanine synthetase (UAMAS), EC 6.3.2.8
   L_Alanine + ATP + UDP N acetylmuramate => ADP + H + Phosphate + UDP N acetylmuramoyl L alanine  (cytoplasm or Unknown)
   Genes: BG10973

10. UDP N acetylmuramoyl L alanyl D glutamate synthetase (UAMAGS), EC 6.3.2.9
   ATP + D_Glutamate + UDP N acetylmuramoyl L alanine => ADP + H + Phosphate + UDP N acetylmuramoyl L alanyl D glutamate  (cytoplasm or Unknown)
   Genes: BG10225

11. UDP N acetylmuramoyl L alanyl D glutamyl meso 2 6 diaminopimelate synthetase (UAAGDS), EC 6.3.2.13
   meso 2 6 Diaminoheptanedioate + ATP + UDP N acetylmuramoyl L alanyl D glutamate => ADP + H + Phosphate + UDP N acetylmuramoyl L alanyl D gamma glutamyl meso 2 6 diaminopimelate  (cytoplasm or Unknown)
   Genes: BG10223

12. glucosamine 1 phosphate N acetyltransferase (G1PACTr)
   Acetyl_CoA + D Glucosamine 1 phosphate <=> N Acetyl D glucosamine 1 phosphate + Coenzyme_A + H  (cytoplasm or Unknown)
   Genes: BG10113

13. UDP N acetylglucosamine diphosphorylase (UAGDPr)
   N Acetyl D glucosamine 1 phosphate + H + UTP <=> Diphosphate + UDP N acetyl D glucosamine  (cytoplasm or Unknown)
   Genes: BG10113

14. lipoteichoic acid synthesis n24 linked N acetylglucosamine substituted (LIPO2S24_BS)
   2400 CDPglycerol + diglucosyl 1 2 diacylglycerol + 2400 UDP N acetyl D glucosamine => 2400 CMP + 4800 H + lipoteichoic acid n24 linked N acetyl D glucosamine + 2400 UDP  (cytoplasm or Unknown)

15. glycerol teichoic acid n45 unlinked unsubstituted (TECA1S45)
   45 CDPglycerol + UDP N acetyl D glucosamine + UDP N acetyl D mannosamine => 45 CMP + glycerol teichoic acid n45 unlinked unsubstituted + 46 H + UDP + UMP  (cytoplasm or Unknown)
   Genes: BG10450 and BG10451 and BG10725 and BG11205 and BG11191 and BG12684

16. glycerol teichoic acid n45 unlinked D ala substituted (TECA2S45)
   45 D_Alanine + 45 ATP + 45 CDPglycerol + 45 H2O + UDP N acetyl D glucosamine + UDP N acetyl D mannosamine => 45 AMP + 45 CMP + glycerol teichoic acid n45 unlinked D ala substituted + 91 H + 45 Diphosphate + UDP + UMP  (cytoplasm or Unknown)
   Genes: BG10551 and BG10550 and BG10549 and BG10548 and BG10450 and BG10451 and BG10725 and BG11205 and BG11191 and BG12684

17. glycerol teichoic acid n45 unlinked glucose substituted (TECA3S45)
   45 CDPglycerol + H2O + UDP N acetyl D glucosamine + UDP N acetyl D mannosamine + 45 UDPglucose => 45 CMP + glycerol teichoic acid n45 unlinked glucose substituted + 91 H + 46 UDP + UMP  (cytoplasm or Unknown)
   Genes: BG10450 and BG10451 and BG10724 and BG10725 and BG11205 and BG11191 and BG12684

18. UDP N acetylglucosamine 1 carboxyvinyltransferase (UAGCVT), EC 2.5.1.7
   Phosphoenolpyruvate + UDP N acetyl D glucosamine => Phosphate + UDP N acetyl 3 O 1 carboxyvinyl D glucosamine  (cytoplasm or Unknown)
   Genes: BG11955 or BG10414

19. UDP N acetylenolpyruvoylglucosamine reductase (UAPGR), EC 1.3.1.98
   H + Nicotinamide adenine dinucleotide phosphate reduced + UDP N acetyl 3 O 1 carboxyvinyl D glucosamine => NADP+ + UDP N acetylmuramate  (cytoplasm or Unknown)
   Genes: BG10228

20. glycerol 3 phosphate cytidylyltransferase (G3PCT), EC 2.7.7.39
   CTP + sn Glycerol 3 phosphate + H => CDPglycerol + Diphosphate  (cytoplasm or Unknown)
   Genes: BG10449

21. lipoteichoic acid synthesis n24 linked glucose substituted (LIPO1S24_BS)
   2400 CDPglycerol + diglucosyl 1 2 diacylglycerol + 2400 UDPglucose => 2400 CMP + 4800 H + lipoteichoic acid n24 linked glucose substituted + 2400 UDP  (cytoplasm or Unknown)

22. lipoteichoic acid synthesis n24 unliked D alanine substituted (LIPO3S24_BS)
   2400 D_Alanine + 2400 ATP + 2400 CDPglycerol + diglucosyl 1 2 diacylglycerol + 2400 H2O => 2400 AMP + 2400 CMP + 4800 H + lipoteichoic acid n24 linked D alanine substituted + 2400 Diphosphate  (cytoplasm or Unknown)
   Genes: BG10551 and BG10550 and BG10549 and BG10548

23. lipoteichoic acid synthesis n24 linked unsubstituted (LIPO4S24_BS)
   2400 CDPglycerol + diglucosyl 1 2 diacylglycerol => 2400 CMP + 2400 H + lipoteichoic acid n24 linked unsubstituted  (cytoplasm or Unknown)

24. UTP glucose 1 phosphate uridylyltransferase (GALU)
   D Glucose 1 phosphate + H + UTP <=> Diphosphate + UDPglucose  (cytoplasm or Unknown)
   Genes: BG10402

25. minor teichoic acid synthesis n30 (TECA4S_BS)
   30 H2O + 30 UDP N acetyl D galactosamine + 30 UDPglucose => 60 H + minor teichoic acid acetylgalactosamine glucose phosphate n30 + 30 UDP + 30 UMP  (cytoplasm or Unknown)
   Genes: BG11367 and BG11192

26. UDPglucose 6 dehydrogenase (UDPGD), EC 1.1.1.22
   H2O + 2 NAD+ + UDPglucose <=> 3 H + 2 Nicotinamide adenine dinucleotide reduced + UDP D glucuronate  (cytoplasm or Unknown)
   Genes: BG12691

27. Hexosaminidase (HXAD), EC 3.2.1.52
   Chitobiose + H2O => 2 N Acetyl D glucosamine  (cytoplasm or Unknown)
   Genes: BG10455